Relations of Homo sapiens LINC01730 in Comparative Toxicogenomics Database, through Pathway Commons

LINC01730 is affected by aristolochic acid A [PMID 33212167].